SynGO synapse annotation of Mecp2
GO-CAM causal activity model. Organism: Rattus norvegicus.
Rationale: Knockdown of endogenous MECP2 by MECP2 ShRNAi in rat hippocampal slice cultures (P7-P10) causes a reduction in the density of mature dendritic spines, dendritic nodes, total dendritic length and dendritic intersections at 4 days post transfection. MECP2 role for proper spine maturation is furthermore demonstrated in Fig. 2: Overexpression of RTT-associated MECP2 mutation causes persistent reduction in dendritic spine density in hippocampal pyramidal neurons.. Experimental description: Sprague-Dawley rats. 29/5/2017 Pim species of over expressed MECP2 protein is not relevant for species selection.

Annotated activities:
1. activity of Mecp2 [RNAi, confocal microscopy, knockout, over expression analysis: PMID 19442733]
   part of: regulation of synapse organization (occurs in glutamatergic synapse (part of hippocampal formation)) [PMID 19442733]

Gene products: Mecp2